G3X9Q1
Organism: Mus musculus

Ligands in cell-cell communication lists:
1. Dusp18 (Dual specificity protein phosphatase 18): listed by OmniPath ligrecextra; stimulation
2. F8VQJ3: listed by OmniPath ligrecextra; stimulation; PMID 32196115, 11278916
3. Lama1 (Laminin subunit alpha-1): listed by OmniPath ligrecextra; stimulation; PMID 11278916
4. Lama2 (Laminin subunit alpha-2): listed by OmniPath ligrecextra; stimulation; PMID 11278916
5. Lamb1 (Laminin subunit beta-1): listed by OmniPath ligrecextra; stimulation; PMID 32196115, 11278916
6. Tnc (Tenascin): listed by OmniPath ligrecextra; stimulation; PMID 14715956